pyruvate fermentation to acetate and (S)-lactate I

Source: MetaCyc pathway diagram

Processes:
1. pyruvate + coenzyme A + NAD+ <=> NADH + acetyl-CoA + CO2
   catalysed by: pyruvate dehydrogenase complex (pyruvate dehydrogenase, dihydrolipoyl transacetylase, dihydrolipoyl dehydrogenase) (needs or is activated by palmitate [chloroplast], Mg2+ [chloroplast]) (inhibited by NADH [chloroplast], acetyl-CoA [chloroplast], oleate [chloroplast]); pyruvate dehydrogenase complex (PDC-E2, dihydrolipoyl dehydrogenase monomer, pyruvate dehydrogenase E1 component α subunit (somatic), pyruvate dehydrogenase E1 component β subunit, E3BP); pyruvate dehydrogenase complex (pyruvate dehydrogenase dihydrolipoamide dehydrogenase component, pyruvate dehydrogenase component E1α subunit, pyruvate dehydrogenase dihydrolipoamide acetyltransferase component, pyruvate dehydrogenase component E1β subunit, pyruvate dehydrogenase dihydrolipoamide dehydrogenase binding protein); pyruvate dehydrogenase complex (PdhD, PdhC, PdhA, PdhB); pyruvate dehydrogenase complex (PdhD, PdhA, PdhB, PdhC); pyruvate dehydrogenase complex (dihydrolipoyllysine-residue acetyltransferase, dihydrolipoyl dehydrogenase subunit, pyruvate dehydrogenase β subunit, PDHA1, dihydrolipoyl dehydrogenase-binding protein); pyruvate dehydrogenase (Lpd, AceF, AceE)
2. phosphate + acetyl-CoA <=> acetyl phosphate + coenzyme A
   catalysed by: phosphotransacetylase; Pta (needs or is activated by Mg2+, ammonium chloride) (inhibited by ammonium sulfate); Pta (needs or is activated by ammonium, K+) (inhibited by Na+); phosphate acetyltransferase; PduL; Pta; Pta [plasma membrane] (needs or is activated by K+ [plasma membrane]) (inhibited by sulfate [plasma membrane], phosphate [plasma membrane], Na+ [plasma membrane], arsenate [plasma membrane]); Cre09.g396650.t1.1 [chloroplast]; Pta (needs or is activated by phosphoenolpyruvate, pyruvate) (inhibited by NADH, ATP, NADPH, phosphoenolpyruvate, pyruvate, ADP); EutD (needs or is activated by pyruvate)
3. ADP + acetyl phosphate <=> acetate + ATP
   catalysed by: AckA (needs or is activated by Mn2+) (inhibited by Hg2+, p-hydroxymercuribenzoate); acetate kinase; AckA (needs or is activated by Mg2+) (inhibited by p-chloromercuribenzoate); AckA; 129982 [chloroplast]; EutQ; PurT; EutP; acetate kinase (needs or is activated by Mg2+); Ack (needs or is activated by Mg2+) (inhibited by diethylpyrocarbonate, phenylglyoxal)
4. NADH + pyruvate + H+ <=> NAD+ + (S)-lactate
   catalysed by: Ldh; Ldh (needs or is activated by β-D-fructose 1,6-bisphosphate) (inhibited by Zn2+, Mn2+, Cd2+, Co2+); L-lactate dehydrogenase (needs or is activated by β-D-fructose 1,6-bisphosphate); Ldh (needs or is activated by β-D-fructose 1,6-bisphosphate) (inhibited by oxamate); Ldh (needs or is activated by β-D-fructose 1,6-bisphosphate, NAD+) (inhibited by ADP, ATP, DHAP, D-gluconate 6-phosphate); lactate dehydrogenase / imidazole-lactate dehydrogenase; L-lactate dehydrogenase (needs or is activated by glycerol 2-phosphate, 3-phospho-D-glycerate) (inhibited by phosphoenolpyruvate, GTP, ADP, NAD+, ATP, oxalate, UTP)

Identifier: P41-PWY
